MNXR195664: shikimate O-hydroxycinnamoyltransferase

Reaction: caffeoyl-CoA + L-quinate = 4 H(+) + CoA + chlorogenate
Mass and charge balanced.
Compounds:
- caffeoyl-CoA (MNXM1369520; chebi:15518), C30H42N7O19P3S, charge 0, SMILES CC(C)(COP(=O)(O)OP(=O)(O)OC[C@H]1O[C@@H](N2C=NC3=C2N=CN=C3N)[C@H](O)[C@@H]1OP(=O)(O)O)[C@@H](O)C(=O)NCCC(=O)NCCSC(=O)C=CC1=CC=C(O)C(O)=C1
- L-quinate (MNXM736788; chebi:29751), C7H11O6, charge -1, SMILES O=C([O-])[C@]1(O)C[C@@H](O)[C@@H](O)[C@H](O)C1
- H(+) (MNXM1; mnx:PROTON), H, charge 1, SMILES [H+]
- CoA (MNXM727276; chebi:57287), C21H32N7O16P3S, charge -4, SMILES CC(C)(COP(=O)([O-])OP(=O)([O-])OC[C@H]1O[C@@H](N2C=NC3=C2N=CN=C3N)[C@H](O)[C@@H]1OP(=O)([O-])[O-])[C@@H](O)C(=O)NCCC(=O)NCCS
- chlorogenate (MNXM727308; chebi:57644), C16H17O9, charge -1, SMILES O=C(/C=C/C1=CC(O)=C(O)C=C1)O[C@@H]1C[C@](O)(C(=O)[O-])C[C@@H](O)[C@H]1O
EC numbers: 2.3.1.133 (shikimate O-hydroxycinnamoyltransferase)

The same reaction in each source database:
- SABIO-RK 1998: Caffeoyl-CoA + Quinate = Coenzyme A + Chlorogenate
